# homeobox protein Nkx-1
KEGG ortholog K09309
Symbol: NKX1

[Functional classification]
* KEGG Orthology (KO) > Brite Hierarchies > Protein families: genetic information processing > Transcription factors
* Transcription factors > Eukaryotic type > Helix-turn-helix > Homeo domain ANTP: NKL

[Genes in model organisms]
* Homo sapiens (human): NKX1-2, NKX1-1
* Mus musculus (house mouse): Nkx1-2, Nkx1-1
* Drosophila melanogaster (fruit fly): slou
* Caenorhabditis elegans (nematode): ceh-1
* Rattus norvegicus (rat): Nkx1-2, Nkx1-1
* Danio rerio (zebrafish): nkx1-2a, nkx1-2b
